MNXR159410: 2-lysophosphatidylethanolamine O-acyl transferase (18:1(9Z)/18:2(9Z,12Z))

Reaction: Phosphatidylethanolamine(18:1(9Z)/18:2(9Z,12Z)) + CoA = (9Z,12Z)-octadecadienoyl-CoA + 1-Oleoylglycerophosphoethanolamine (Delta 9)
Not balanced or not checked.
Compounds:
- Phosphatidylethanolamine(18:1(9Z)/18:2(9Z,12Z)) (MNXM1093879; biggM:pe1819Z182n6)
- CoA (MNXM727276; chebi:57287), C21H32N7O16P3S, charge -4, SMILES CC(C)(COP(=O)([O-])OP(=O)([O-])OC[C@H]1O[C@@H](N2C=NC3=C2N=CN=C3N)[C@H](O)[C@@H]1OP(=O)([O-])[O-])[C@@H](O)C(=O)NCCC(=O)NCCS
- (9Z,12Z)-octadecadienoyl-CoA (MNXM735506; chebi:57383), C39H62N7O17P3S, charge -4, SMILES CCCCC/C=C\C/C=C\CCCCCCCC(=O)SCCNC(=O)CCNC(=O)[C@H](O)C(C)(C)COP(=O)([O-])OP(=O)([O-])OC[C@H]1O[C@@H](N2C=NC3=C2N=CN=C3N)[C@H](O)[C@@H]1OP(=O)([O-])[O-]
- 1-Oleoylglycerophosphoethanolamine (Delta 9) (MNXM9584; biggM:peole_hs), C23H46NO7P, charge 0, SMILES CCCCCCCC/C=C/CCCCCCCC(=O)OCC(O)COP(=O)(O)OCCN

The same reaction in each source database:
- BiGG LPEAT_OLE_LNA_sn2_c (2-lysophosphatidylethanolamine O-acyl transferase (18:1(9Z)/18:2(9Z,12Z))): Coenzyme A + Phosphatidylethanolamine(18:1(9Z)/18:2(9Z,12Z)) = Linoleic coenzyme A + 1-Acyl-sn-glycero-3-phosphoethanolamine (n-C18:1)
